ZFP36L1 (Homo sapiens): relations recorded in PhosphoSitePlus

ZFP36L1 has its phosphorylation controlled by AKT1 [PMID 12198173, 15538381, 17030608, 18326031, 21406692, 22424773 and 10 more]; MAPKAPK2 [PMID 15538381, 17030608, 18212344, 18326031, 18707149, 19651622 and 25 more]; PRKACA [PMID 18212344, 18326031, 18707149, 19413330, 19648646, 19651622 and 31 more].